EC 1.1.3.9: galactose oxidase (BRENDA) (part 5 of 5)

Protein in Fusarium konzum / Fusarium nygamai / Fusarium thapsinum: studied in [Parikka 2015]
Reaction and mechanism in Fusarium konzum / Fusarium nygamai / Fusarium thapsinum: D-galactose + O2 = D-galacto-hexodialdose + H2O2 (oxidative and reductive half-reactions in the enzymatic cycle of galactose oxidase during oxidation of the C-6 hydroxyl group of D-galactose to the corresponding aldehyde) [Parikka 2015]
Natural substrates and products in Fusarium konzum / Fusarium nygamai / Fusarium thapsinum: D-galactose + O2 -> D-galacto-hexodialdose + H2O2 [Parikka 2015]
Substrates and products in Fusarium konzum / Fusarium nygamai / Fusarium thapsinum: 1-methyl-beta-D-galactopyranoside + O2 -> ? + H2O2 (in the oxidation of methyl-beta-D-galactopyranoside, a dimeric product, a water elimination product, and an alpha,beta-unsaturated aldehyde occur among the mix of products. In the case of oxidized beta-galactose, the unsaturated aldehyde likely forms in the reaction) [Parikka 2015]; galactose oxidase catalyzes the oxidation of primary alcohols to corresponding aldehydes with strict regioselectivity, and the selectivity is high for the galactose C-6 primary hydroxyl group. The catalytic reaction of GAO comprises oxidative and reductive half-reactions, using molecular oxygen as an electron acceptor and producing hydrogen peroxide. During these reactions, the enzyme alters between three different forms: an active, inactive, and fully reduced form. In the active form of GAO, the copper atom is at oxidation state +2 and the tyrosine is in a radical form. Reduction of the tyrosine radical generates the inactive form of GAO, which can be rescued by treating the inactive form with mild oxidants, such as, hexacyanoferrate (III), iridium (IV) chloride, molybdic cyanide, sodium periodate, potassium dichromate, or copper sulfate. Peroxidases can also enhance the action of GAO by oxidizing the inactive form to the active radical form. Formation of side products in the GAO-catalyzed oxidation, and oxidation of polysaccharides to aldehydes, overview. Aldehydes produced through GAO oxidation of mono- and oligosaccharides can be further oxidized to corresponding uronic acids. The formation of H2O2 in GAO-catalyzed oxidations has enabled substrate screening using ABTS [2,2'-azinobis(3-ethylbenzthiazolinesulfonic acid)]. In this case, H2O2, produced upon GAO oxidation of galactose or different galactose derivatives, is consumed by horseradish peroxidase during oxidization of ABTS, forming a chromogenic product monitored by spectrophotometric techniques. Product determination and identification by NMR spectroscopy or gas chromatography [Parikka 2015]
Cofactors in Fusarium konzum / Fusarium nygamai / Fusarium thapsinum: Cys-Tyr cofactor [Parikka 2015]
Metals and ions in Fusarium konzum / Fusarium nygamai / Fusarium thapsinum: Cu2+ (a copper metalloenzyme, when fully reduced, the copper atom is at oxidation state +1 and can react with molecular oxygen to generate hydrogen peroxide) [Parikka 2015]
Activators (+) in Fusarium konzum / Fusarium nygamai / Fusarium thapsinum: copper sulfate [Parikka 2015]; hexacyanoferrate (III) [Parikka 2015]; iridium (IV) chloride [Parikka 2015]; molybdic cyanide [Parikka 2015]; in the active form of GAO, the copper atom is at oxidation state +2 and the tyrosine is in a radical form. Reduction of the tyrosine radical generates the inactive form of GAO, which can be rescued by treating the inactive form with mild oxidants, such as, hexacyanoferrate (III), iridium (IV) chloride, molybdic cyanide, sodium periodate, potassium dichromate, or copper sulfate. Peroxidases can also enhance the action of GAO by oxidizing the inactive form to the active radical form [Parikka 2015]; potassium dichromate [Parikka 2015]; Sodium periodate [Parikka 2015]
Inhibitors (-) in Fusarium konzum / Fusarium nygamai / Fusarium thapsinum: H2O2 (high concentrations of hydrogen peroxide inactivate GAO, catalase can be added to the reaction mixture to degrade H2O2 and prolong GAO activity) [Parikka 2015]
Function in Fusarium konzum / Fusarium nygamai / Fusarium thapsinum: evolution (galactose oxidases (GAOs) are classified as members of the auxiliary activity (AA) family AA5. This family includes copper radical oxidases and two subfamilies, AA5 1 and AA5 2, containing presently glyoxal oxidases and GAOs, respectively, which share similar tertiary structures and virtually identical active sites despite different catalytic specificities and low sequence similarity) [Parikka 2015]; three-dimensional structure of GAO: a shallow active site and exposed single copper complex that likely enables access to different galactose containing substrates. As the catalysis involves two electron-transfer reactions, the enzyme carries a second cofactor, which is a tyrosine free radical. This radical is stabilized through a unique thioether bond between tyrosine (Tyr272) and cysteine (Cys228). The Tyr-Cys bridge acts as the ligand to the copper atom forming a stable metalloradical complex. In addition to the copper binding site in the C-terminal catalytic domain (domain 2), GAO harbours a distinct galactose binding domain at the N-terminus of the protein (domain 1) [Parikka 2015]
Localisation in Fusarium konzum / Fusarium nygamai / Fusarium thapsinum: extracellular (the enzyme is secreted) [Parikka 2015]
Variants in Fusarium konzum / Fusarium nygamai / Fusarium thapsinum: engineering galactose oxidase for enhanced expression and altered specificity, properties of GAO mutant variants, overview [Parikka 2015]
Subunits in Fusarium konzum / Fusarium nygamai / Fusarium thapsinum: monomer (1 * 65000-68000) [Parikka 2015]
Names used in Fusarium konzum / Fusarium nygamai / Fusarium thapsinum: GAO [Parikka 2015]

Protein in Fusarium verticillioides: FVEG_08555 (E6PBN6) (gene gaoA) [Parikka 2015]
Reaction and mechanism in Fusarium verticillioides: D-galactose + O2 = D-galacto-hexodialdose + H2O2 (oxidative and reductive half-reactions in the enzymatic cycle of galactose oxidase during oxidation of the C-6 hydroxyl group of D-galactose to the corresponding aldehyde) [Parikka 2015]
Natural substrates and products in Fusarium verticillioides: D-galactose + O2 -> D-galacto-hexodialdose + H2O2 [Parikka 2015]
Substrates and products in Fusarium verticillioides: 1-methyl-beta-D-galactopyranoside + O2 -> ? + H2O2 (in the oxidation of methyl-beta-D-galactopyranoside, a dimeric product, a water elimination product, and an alpha,beta-unsaturated aldehyde occur among the mix of products. In the case of oxidized beta-galactose, the unsaturated aldehyde likely forms in the reaction) [Parikka 2015]; galactose oxidase catalyzes the oxidation of primary alcohols to corresponding aldehydes with strict regioselectivity, and the selectivity is high for the galactose C-6 primary hydroxyl group. The catalytic reaction of GAO comprises oxidative and reductive half-reactions, using molecular oxygen as an electron acceptor and producing hydrogen peroxide. During these reactions, the enzyme alters between three different forms: an active, inactive, and fully reduced form. In the active form of GAO, the copper atom is at oxidation state +2 and the tyrosine is in a radical form. Reduction of the tyrosine radical generates the inactive form of GAO, which can be rescued by treating the inactive form with mild oxidants, such as, hexacyanoferrate (III), iridium (IV) chloride, molybdic cyanide, sodium periodate, potassium dichromate, or copper sulfate. Peroxidases can also enhance the action of GAO by oxidizing the inactive form to the active radical form. Formation of side products in the GAO-catalyzed oxidation, and oxidation of polysaccharides to aldehydes, overview. Aldehydes produced through GAO oxidation of mono- and oligosaccharides can be further oxidized to corresponding uronic acids. The formation of H2O2 in GAO-catalyzed oxidations has enabled substrate screening using ABTS [2,2'-azinobis(3-ethylbenzthiazolinesulfonic acid)]. In this case, H2O2, produced upon GAO oxidation of galactose or different galactose derivatives, is consumed by horseradish peroxidase during oxidization of ABTS, forming a chromogenic product monitored by spectrophotometric techniques. Product determination and identification by NMR spectroscopy or gas chromatography [Parikka 2015]
Cofactors in Fusarium verticillioides: Cys-Tyr cofactor [Parikka 2015]
Metals and ions in Fusarium verticillioides: Cu2+ (a copper metalloenzyme, when fully reduced, the copper atom is at oxidation state +1 and can react with molecular oxygen to generate hydrogen peroxide) [Parikka 2015]
Activators (+) in Fusarium verticillioides: copper sulfate [Parikka 2015]; hexacyanoferrate (III) [Parikka 2015]; iridium (IV) chloride [Parikka 2015]; molybdic cyanide [Parikka 2015]; in the active form of GAO, the copper atom is at oxidation state +2 and the tyrosine is in a radical form. Reduction of the tyrosine radical generates the inactive form of GAO, which can be rescued by treating the inactive form with mild oxidants, such as, hexacyanoferrate (III), iridium (IV) chloride, molybdic cyanide, sodium periodate, potassium dichromate, or copper sulfate. Peroxidases can also enhance the action of GAO by oxidizing the inactive form to the active radical form [Parikka 2015]; potassium dichromate [Parikka 2015]; Sodium periodate [Parikka 2015]
Inhibitors (-) in Fusarium verticillioides: H2O2 (high concentrations of hydrogen peroxide inactivate GAO, catalase can be added to the reaction mixture to degrade H2O2 and prolong GAO activity) [Parikka 2015]
Function in Fusarium verticillioides: evolution (galactose oxidases (GAOs) are classified as members of the auxiliary activity (AA) family AA5. This family includes copper radical oxidases and two subfamilies, AA5 1 and AA5 2, containing presently glyoxal oxidases and GAOs, respectively, which share similar tertiary structures and virtually identical active sites despite different catalytic specificities and low sequence similarity) [Parikka 2015]; three-dimensional structure of GAO: a shallow active site and exposed single copper complex that likely enables access to different galactose containing substrates. As the catalysis involves two electron-transfer reactions, the enzyme carries a second cofactor, which is a tyrosine free radical. This radical is stabilized through a unique thioether bond between tyrosine (Tyr272) and cysteine (Cys228). The Tyr-Cys bridge acts as the ligand to the copper atom forming a stable metalloradical complex. In addition to the copper binding site in the C-terminal catalytic domain (domain 2), GAO harbours a distinct galactose binding domain at the N-terminus of the protein (domain 1) [Parikka 2015]
Localisation in Fusarium verticillioides: extracellular (the enzyme is secreted) [Parikka 2015]
Variants in Fusarium verticillioides: engineering galactose oxidase for enhanced expression and altered specificity, properties of GAO mutant variants, overview [Parikka 2015]
Subunits in Fusarium verticillioides: monomer (1 * 65000-68000) [Parikka 2015]
Names used in Fusarium verticillioides: GAO [Parikka 2015]

Protein in Aspergillus sp.: studied in [Whittaker 2005]
Reaction and mechanism in Aspergillus sp.: D-galactose + O2 = D-galacto-hexodialdose + H2O2 (detailed reaction mechanism, the active site of galactose oxidase bears a Cu2+ with an inner coordination sphere involving Tyr272, Tyr495, His496, His581, and a coordinated solvent molecule, and Trp290 in the outer sphere of the complex, overview) [Whittaker 2005]
Substrates and products in Aspergillus sp.: benzylalcohol + O2 -> benzaldehyde + H2O2 (substrate reaction profiling) [Whittaker 2005]; D-galactose + O2 -> D-galacto-hexodialdose + H2O2 [Whittaker 2005]
Cofactors in Aspergillus sp.: mechanism of cofactor biogenesis, overview, metalloradical complex, comprised of a protein radical coordinated to a copper ion in the active site, the unusually stable protein radical is formed from the redox-active side chain of a cross-linked tyrosine residue, TyrCys [Whittaker 2005]
Metals and ions in Aspergillus sp.: Cu2+ (metalloradical complex structure, overview, comprised of a protein radical coordinated to a copper ion in the active site, the coordination environment of the metal center is altered during redox and ligation changes in the active site) [Whittaker 2005]
KM in Aspergillus sp.: steady-state kinetics, isotope kinetics, kinetic analysis [Whittaker 2005]; 3 mM for O2 [Whittaker 2005]; 175 mM for D-galactose [Whittaker 2005]
Cloning in Aspergillus sp.: high level expression in Pichia pastoris [Whittaker 2005]

Protein in Paenibacillus sp.: studied in [Sasaki 2010]
Substrates and products in Paenibacillus sp.: glycolaldehyde + O2 -> glyoxal + H2O2 (product: approximately 35 mM of glyoxal is produced from 85 mM glycolaldehyde after 7 d of incubation at 50°C and pH 5.5) [Sasaki 2010]; the recombinant alcohol oxidase also exhibits aldehyde alcohol oxidase activity and superoxide dismutase activity [Sasaki 2010]
Cofactors in Paenibacillus sp.: FAD [Sasaki 2010]
Molecular weight in Paenibacillus sp.: 24000 Da (SDS-PAGE) [Sasaki 2010]
pH optimum in Paenibacillus sp.: 5.5 (recombinant enzyme, optimal condition for glyoxal production) [Sasaki 2010]
Temperature optimum in Paenibacillus sp.: 50 °C (recombinant enzyme, optimal condition for glyoxal production) [Sasaki 2010]
Cloning in Paenibacillus sp.: expressed in Escherichia coli BL21 cells [Sasaki 2010]
Purification in Paenibacillus sp.: Ni-charged resin column chromatography [Sasaki 2010]
Names used in Paenibacillus sp.: AOd [Sasaki 2010]

Protein in Fusarium sambucinum MA1886: A0A089QAB6 (i.e. Gibberella pulicaris) [Paukner 2015]
Natural substrates and products in Fusarium sambucinum MA1886: D-galactose + O2 -> D-galacto-hexodialdose + H2O2 [Paukner 2015]
Substrates and products in Fusarium sambucinum MA1886: 1-methyl-beta-D-galactopyranoside + O2 -> ? + H2O2 (high activity) [Paukner 2015]; lactose + O2 -> ? + H2O2 [Paukner 2015]; melibiose + O2 -> ? + H2O2 (high catalytic efficiency) [Paukner 2015]; standard ABTS assay. The enzyme is highly specific for molecular oxygen as an electron acceptor, and shows no appreciable activity with a range of alternative acceptors investigated, no activity with ABTS cation radical, ferrocenium ion, 1,4-benzoquinone, 2,6-dichloro-indophenol (DCIP), ferricyanide, guaiacol radical, 2,6-dimethoxyphenol radical, caffeic acid radical, p-coumaric acid radical, ferulic acid radical, sinapic acid radical, thioflavin T, 2-(4'-methylaminophenyl)benzothiazole and 1,10-diethyl-2,20-carbocyanine iodide [Paukner 2015]

Protein in Fusarium sp. NRRL 2903: expression in Pichia pastoris [Wilkinson 2004]
Substrates and products in Fusarium sp. NRRL 2903: 1-methyl-alpha-D-galactopyranoside + O2 -> 1-O-methyl-alpha-D-galacto-hexodialdose + H2O2 [Wilkinson 2004]; D-galactose + O2 -> D-galacto-hexodialdose + H2O2 [Wilkinson 2004]; guar + O2 -> ? + H2O2 [Wilkinson 2004]

Protein in Fusarium verticillioides 7600: FVEG_08555 (E6PBN6) (gene gaoA) [Parikka 2015]
Natural substrates and products in Fusarium verticillioides 7600: D-galactose + O2 -> D-galacto-hexodialdose + H2O2 [Parikka 2015]
Substrates and products in Fusarium verticillioides 7600: 1-methyl-beta-D-galactopyranoside + O2 -> ? + H2O2 (in the oxidation of methyl-beta-D-galactopyranoside, a dimeric product, a water elimination product, and an alpha,beta-unsaturated aldehyde occur among the mix of products. In the case of oxidized beta-galactose, the unsaturated aldehyde likely forms in the reaction) [Parikka 2015]; galactose oxidase catalyzes the oxidation of primary alcohols to corresponding aldehydes with strict regioselectivity, and the selectivity is high for the galactose C-6 primary hydroxyl group. The catalytic reaction of GAO comprises oxidative and reductive half-reactions, using molecular oxygen as an electron acceptor and producing hydrogen peroxide. During these reactions, the enzyme alters between three different forms: an active, inactive, and fully reduced form. In the active form of GAO, the copper atom is at oxidation state +2 and the tyrosine is in a radical form. Reduction of the tyrosine radical generates the inactive form of GAO, which can be rescued by treating the inactive form with mild oxidants, such as, hexacyanoferrate (III), iridium (IV) chloride, molybdic cyanide, sodium periodate, potassium dichromate, or copper sulfate. Peroxidases can also enhance the action of GAO by oxidizing the inactive form to the active radical form. Formation of side products in the GAO-catalyzed oxidation, and oxidation of polysaccharides to aldehydes, overview. Aldehydes produced through GAO oxidation of mono- and oligosaccharides can be further oxidized to corresponding uronic acids. The formation of H2O2 in GAO-catalyzed oxidations has enabled substrate screening using ABTS [2,2'-azinobis(3-ethylbenzthiazolinesulfonic acid)]. In this case, H2O2, produced upon GAO oxidation of galactose or different galactose derivatives, is consumed by horseradish peroxidase during oxidization of ABTS, forming a chromogenic product monitored by spectrophotometric techniques. Product determination and identification by NMR spectroscopy or gas chromatography [Parikka 2015]

Protein in Fusarium sp. NRLL 2903: studied in [Toftgaard Pedersen 2015]
Natural substrates and products in Fusarium sp. NRLL 2903: the enzyme naturally catalyzes the oxidation of the C6 hydroxyl group of D-galactose to the corresponding aldehyde, while simultaneously reducing molecular oxygen to hydrogen peroxide [Toftgaard Pedersen 2015]
Substrates and products in Fusarium sp. NRLL 2903: benzyl alcohol + O2 -> ? + H2O2 [Toftgaard Pedersen 2015]; galactose oxidase catalyzes oxidation of primary and secondary alcohols to their corresponding aldehydes and ketones, respectively. For this purpose, GOase requires a number of additives to sustain its catalytic function, such as the enzyme catalase for degradation of the byproduct hydrogen peroxide as well as single-electron oxidants to reactivate the enzyme upon loss of the amino acid radical in its active site. The substrate specificity of wild-type GOase is rather restricted, it accepts galactose-containing polysaccharides and also some primary alcohols such as dihydroxyacetone and benzyl alcohol [Toftgaard Pedersen 2015]

Protein in Fusarium oxysporum G12: V5NQ89 [Paukner 2014]
Natural substrates and products in Fusarium oxysporum G12: D-galactose + O2 -> D-galacto-hexodialdose + H2O2 [Paukner 2014]
Substrates and products in Fusarium oxysporum G12: 1-methyl-beta-D-galactopyranoside + O2 -> ? + H2O2 (best substrate) [Paukner 2014]; GalOx catalyzes the oxidation of primary alcohols (e.g. the hydroxyl group at the C6 position in D-galactose) to aldehydes, accompanied by the reduction of molecular oxygen to hydrogen peroxide, and shows a broad substrate tolerance, yet strict stereospecificity, for various alcohol substrates. Because of the high sensitivity of GalOx to the stereo configuration of the C4 hydroxyl group D-glucose is not a substrate for the enzyme [Paukner 2014]

Protein in synthetic construct: studied in [Dimeska 2019, Oshita 2019]
Function in synthetic construct: metabolism (copper-containing complexes, namely (benzoato-kappa2O,O')[(E)-2-({[2-(diethylamino)ethyl]imino}methyl)phenolato-kappa3N,N',O]copper(II) dihydrate, [Cu(C7H5O2)(C13H19N2O)] 2H2O, [(E)-2-({[2-(diethylamino)-ethyl]imino}methyl)phenolato-kappa3N,N',O](2-phenylacetato-kappa2O,O')copper(II), [Cu-(C8H7O2)(C13H19N2O)], and bis[my-(E)-2-({[3-(diethylamino)propyl]imino}-methyl)phenolato]-kappa4N,N',O:O;kappa4O:N,N',O-(my-2-methylbenzoato-kappa2O:O')copper(II) perchlorate, [Cu2(C8H7O2)(C12H17N2O)2]ClO4, have been tested for their activity in the oxidation of D-galactose. The results suggest that, unlike the enzyme galactose oxidase, due to the precipitation of Cu2O, this reaction is not catalytic) [Dimeska 2019]; metabolism (the indole ring, as an electron donor, stabilizes the phenoxyl radical by the pi-pi stacking interaction. A CuII complex of a methoxy-substituted salen-type ligand, containing a pendent indole ring on the dinitrogen chelate backbone exhibits the pi-pi stacking interaction of the indole ring mainly with one of the two phenolate moieties. The phenolate moiety in close contact with the indole moiety shows the characteristic phenoxyl radical structural features, indicating that the indole ring favors the pi-pi stacking interaction with the phenoxyl radical) [Oshita 2019]

Protein in Fusarium graminearum SMD1168H: GAOA (P0CS93) [Anasontzis 2014]
Natural substrates and products in Fusarium graminearum SMD1168H: D-galactose + O2 -> D-galacto-hexodialdose + H2O2 [Anasontzis 2014]

Protein in Fusarium graminearum IMV-1060: IMV-1060 [Kondakova 2007]

References:
[Wilkinson 2004] Wilkinson, D.; Akumanyi, N.; Hurtado-Guerrero, R.; Dawkes, H.; Knowles, P.F.; Phillips, S.E.; McPherson, M.J. Structural and kinetic studies of a series of mutants of galactose oxidase identified by directed evolution (2004), Protein Eng. Des. Sel., 17, 141-148.
[Whittaker 2005] Whittaker, J.W. The radical chemistry of galactose oxidase (2005), Arch. Biochem. Biophys., 433, 227-239.
[Kondakova 2007] Kondakova, L.; Yanishpolskii, V.; Tertykh, V.; Buglova, T. Galactose oxidase immobilized on silica in an analytical determination of galactose-containing carbohydrates (2007), Anal. Sci., 23, 97-101.
[Sasaki 2010] Sasaki, Y.; Kataoka, M.; Urano, N.; Ogawa, J.; Iwasaki, A.; Hasegawa, J.; Isobe, K.; Shimizu, S. Cloning, sequencing and expression analysis of a gene encoding alcohol oxidase in Paenibacillus sp. AIU 311 (2010), J. Biosci. Bioeng., 110, 147-151.
[Anasontzis 2014] Anasontzis, G.E.; Salazar Pena, M.; Spadiut, O.; Brumer, H.; Olsson, L. Effects of temperature and glycerol and methanol-feeding profiles on the production of recombinant galactose oxidase in Pichia pastoris (2014), Biotechnol. Prog., 30, 728-735 .
[Parikka 2015] Parikka, K.; Master, E.; Tenkanen, M. Oxidation with galactose oxidase multifunctional enzymatic catalysis (2015), J. Mol. Catal. B, 120, 47-59 .
[Toftgaard Pedersen 2015] Toftgaard Pedersen, A.; Birmingham, W.; Rehn, G.; Charnock, S.; Turner, N.; Woodley, J. Process requirements of galactose oxidase catalyzed oxidation of alcohols (2015), Org. Process Res. Dev., 19, 1580-1589 .
[Paukner 2014] Paukner, R.; Staudigl, P.; Choosri, W.; Sygmund, C.; Halada, P.; Haltrich, D.; Leitner, C. Galactose oxidase from Fusarium oxysporum - expression in E. coli and P. pastoris and biochemical characterization (2014), PLoS ONE, 9, e100116 .
[Paukner 2015] Paukner, R.; Staudigl, P.; Choosri, W.; Haltrich, D.; Leitner, C. Expression, purification, and characterization of galactose oxidase of Fusarium sambucinum in E. coli (2015), Protein Expr. Purif., 108, 73-79 .
[Dimeska 2019] Dimeska, R.; Wikaira, J.; Mockler, G.; Butcher, R. The crystal and molecular structures of three copper-containing complexes and their activities in mimicking galactose oxidase (2019), Acta Crystallogr. Sect. C, 75, 538-544 .
[Oshita 2019] Oshita, H.; Suzuki, T.; Kawashima, K.; Abe, H.; Tani, F.; Mori, S.; Yajima, T.; Shimazaki, Y. Pi-pi stacking interaction in an oxidized CuII -salen complex with a side-chain indole ring an approach to the function of the tryptophan in the active site of galactose oxidase (2019), Chemistry, 25, 7649-7658 .